celastrol
Rattus norvegicus, Comparative Toxicogenomics Database, MeSH C050414

Celastrol results in increased phosphorylation of protein:
- Akt1, Foxo3, Mapk1, Mapk3 (PMID 25903958)

Celastrol results in increased expression of protein:
- Hmox1, Nfe2l2 (PMID 26768587)
- Becn1 (PMID 32470352)

Celastrol results in decreased expression of protein:
- Fbxo32 (PMID 25903958)
- Sqstm1 (PMID 32470352)

Celastrol results in increased expression of mRNA:
- Hspa1a (PMID 25903958)

Interactions in context:
- celastrol inhibits the reaction [Cadmium Chloride results in increased phosphorylation of AKT1 protein] (PMID 24111524)
- celastrol inhibits the reaction [lipopolysaccharide, Escherichia coli O111 B4 results in increased phosphorylation of AKT1 protein] (PMID 36827925)
- PTEN protein promotes the reaction [celastrol inhibits the reaction [Cadmium Chloride results in increased phosphorylation of AKT1 protein]] (PMID 24111524)
- celastrol inhibits the reaction [lipopolysaccharide, Escherichia coli O111 B4 results in increased expression of BAX mRNA] (PMID 36827925)
- celastrol inhibits the reaction [Dextran Sulfate results in increased expression of CASP1 protein] (PMID 32470352)
- N-(1,2,3,5,6,7-hexahydro-S-indacen-4-ylcarbamoyl)-4-(2-hydroxy-2-propanyl)-2-furansulfonamide promotes the reaction [celastrol inhibits the reaction [Dextran Sulfate results in increased expression of CASP1 protein]] (PMID 32470352)
- celastrol inhibits the reaction [Cadmium Chloride results in increased cleavage of CASP3 protein] (PMID 24111524)
- celastrol inhibits the reaction [lipopolysaccharide, Escherichia coli O111 B4 results in increased expression of CASP3 mRNA] (PMID 36827925)
- JUN mutant form promotes the reaction [celastrol inhibits the reaction [Cadmium Chloride results in increased cleavage of CASP3 protein]] (PMID 24111524)
- PTEN protein promotes the reaction [celastrol inhibits the reaction [Cadmium Chloride results in increased cleavage of CASP3 protein]] (PMID 24111524)
- pyrazolanthrone promotes the reaction [celastrol inhibits the reaction [Cadmium Chloride results in increased cleavage of CASP3 protein]] (PMID 24111524)
- celastrol inhibits the reaction [Bleomycin results in decreased activity of CAT protein] (PMID 26768587)
- celastrol inhibits the reaction [lipopolysaccharide, Escherichia coli O111 B4 results in decreased expression of CAT protein] (PMID 36827925)
- celastrol inhibits the reaction [Doxorubicin results in increased phosphorylation of CHUK protein] (PMID 30588110)
- celastrol inhibits the reaction [Doxorubicin results in increased secretion of [CKM protein binds to CKB protein]] (PMID 30588110)
- celastrol inhibits the reaction [Doxorubicin results in increased expression of COL1A1 mRNA] (PMID 30588110)
- celastrol inhibits the reaction [Cadmium Chloride results in increased phosphorylation of EIF4EBP1 protein] (PMID 24111524)
- HSPA1A protein affects the reaction [celastrol results in decreased expression of FBXO32 protein] (PMID 25903958)
- celastrol inhibits the reaction [Doxorubicin results in increased expression of FN1 mRNA] (PMID 30588110)
- celastrol inhibits the reaction [Doxorubicin results in decreased expression of GCLC mRNA] (PMID 30588110)
- celastrol inhibits the reaction [Doxorubicin results in decreased expression of GCLC protein] (PMID 30588110)
- celastrol inhibits the reaction [Doxorubicin results in decreased expression of GCLM mRNA] (PMID 30588110)
- celastrol inhibits the reaction [lipopolysaccharide, Escherichia coli O111 B4 results in increased expression of GPT protein] (PMID 36827925)
- celastrol inhibits the reaction [Bleomycin results in decreased activity of GSR protein] (PMID 26768587)
- celastrol inhibits the reaction [Bleomycin results in decreased expression of HMOX1 protein] (PMID 26768587)
- celastrol inhibits the reaction [Doxorubicin results in decreased expression of HMOX1 mRNA] (PMID 30588110)
- celastrol inhibits the reaction [Doxorubicin results in decreased expression of HMOX1 protein] (PMID 30588110)
- celastrol inhibits the reaction [lipopolysaccharide, Escherichia coli O111 B4 results in decreased expression of HMOX1 mRNA] (PMID 36827925)
- celastrol results in increased phosphorylation of and affects the localization of HSF1 protein (PMID 25903958)
- celastrol inhibits the reaction [Dextran Sulfate results in increased expression of HSP90AA1 mRNA] (PMID 32470352)
- celastrol inhibits the reaction [Dextran Sulfate results in increased expression of HSP90AB1 protein] (PMID 32470352)
- celastrol inhibits the reaction [Dextran Sulfate results in increased expression of IL18 protein] (PMID 32470352)
- celastrol promotes the reaction [N-(1,2,3,5,6,7-hexahydro-S-indacen-4-ylcarbamoyl)-4-(2-hydroxy-2-propanyl)-2-furansulfonamide inhibits the reaction [Dextran Sulfate results in increased expression of IL18 protein]] (PMID 32470352)
- N-(1,2,3,5,6,7-hexahydro-S-indacen-4-ylcarbamoyl)-4-(2-hydroxy-2-propanyl)-2-furansulfonamide promotes the reaction [celastrol inhibits the reaction [Dextran Sulfate results in increased expression of IL18 protein]] (PMID 32470352)
- celastrol inhibits the reaction [Dextran Sulfate results in increased expression of IL1B protein] (PMID 32470352)
- celastrol inhibits the reaction [lipopolysaccharide, Escherichia coli O111 B4 results in increased expression of IL1B mRNA] (PMID 36827925)
- celastrol inhibits the reaction [lipopolysaccharide, Escherichia coli O111 B4 results in increased expression of IL1B protein] (PMID 36827925)
- celastrol promotes the reaction [N-(1,2,3,5,6,7-hexahydro-S-indacen-4-ylcarbamoyl)-4-(2-hydroxy-2-propanyl)-2-furansulfonamide inhibits the reaction [Dextran Sulfate results in increased expression of IL1B protein]] (PMID 32470352)
- celastrol inhibits the reaction [Dextran Sulfate results in increased expression of IL6 protein] (PMID 32470352)
- celastrol inhibits the reaction [Doxorubicin results in increased expression of IL6 protein] (PMID 30588110)
- celastrol inhibits the reaction [lipopolysaccharide, Escherichia coli O111 B4 results in increased expression of IL6 mRNA] (PMID 36827925)
- celastrol inhibits the reaction [lipopolysaccharide, Escherichia coli O111 B4 results in increased expression of IL6 protein] (PMID 36827925)
- celastrol promotes the reaction [N-(1,2,3,5,6,7-hexahydro-S-indacen-4-ylcarbamoyl)-4-(2-hydroxy-2-propanyl)-2-furansulfonamide inhibits the reaction [Dextran Sulfate results in increased expression of IL6 protein]] (PMID 32470352)
- celastrol inhibits the reaction [Cadmium Chloride results in increased expression of and results in increased phosphorylation of JUN protein] (PMID 24111524)
- pyrazolanthrone promotes the reaction [celastrol inhibits the reaction [Cadmium Chloride results in increased expression of and results in increased phosphorylation of JUN protein]] (PMID 24111524)
- celastrol inhibits the reaction [Bleomycin results in decreased expression of KEAP1 protein] (PMID 26768587)
- celastrol inhibits the reaction [lipopolysaccharide, Escherichia coli O111 B4 results in increased phosphorylation of MAPK1 protein] (PMID 36827925)
- celastrol promotes the reaction [Cadmium Chloride results in increased phosphorylation of MAPK1 protein] (PMID 24111524)
- celastrol inhibits the reaction [lipopolysaccharide, Escherichia coli O111 B4 results in increased phosphorylation of MAPK3 protein] (PMID 36827925)
- celastrol promotes the reaction [Cadmium Chloride results in increased phosphorylation of MAPK3 protein] (PMID 24111524)
- celastrol inhibits the reaction [lipopolysaccharide, Escherichia coli O111 B4 results in increased phosphorylation of MAPK8 protein] (PMID 36827925)
- celastrol inhibits the reaction [Bleomycin results in increased expression of MMP2 protein] (PMID 26768587)
- celastrol inhibits the reaction [Doxorubicin results in increased expression of MMP2 mRNA] (PMID 30588110)
- celastrol inhibits the reaction [Doxorubicin results in increased expression of MMP2 protein] (PMID 30588110)
- celastrol inhibits the reaction [Bleomycin results in increased expression of MMP9 protein] (PMID 26768587)
- celastrol inhibits the reaction [Doxorubicin results in increased expression of MMP9 mRNA] (PMID 30588110)
- celastrol inhibits the reaction [Doxorubicin results in increased expression of MMP9 protein] (PMID 30588110)
- celastrol inhibits the reaction [Dextran Sulfate results in increased expression of MPO protein] (PMID 32470352)
- celastrol inhibits the reaction [Dextran Sulfate results in increased expression of MTOR protein modified form] (PMID 32470352)
- [N-(1,2,3,5,6,7-hexahydro-S-indacen-4-ylcarbamoyl)-4-(2-hydroxy-2-propanyl)-2-furansulfonamide co-treated with celastrol] results in decreased expression of MTOR protein modified form (PMID 32470352)
- celastrol inhibits the reaction [Bleomycin results in decreased expression of NFE2L2 protein] (PMID 26768587)
- celastrol inhibits the reaction [Doxorubicin results in decreased expression of and affects the localization of and results in decreased activity of NFE2L2 protein] (PMID 30588110)
- celastrol inhibits the reaction [Doxorubicin results in decreased expression of NFE2L2 mRNA] (PMID 30588110)
- celastrol inhibits the reaction [Doxorubicin results in increased expression of NFKBIA protein modified form] (PMID 30588110)
- celastrol inhibits the reaction [Dextran Sulfate results in increased expression of NLRP3 mRNA] (PMID 32470352)
- N-(1,2,3,5,6,7-hexahydro-S-indacen-4-ylcarbamoyl)-4-(2-hydroxy-2-propanyl)-2-furansulfonamide promotes the reaction [celastrol inhibits the reaction [Dextran Sulfate results in increased expression of NLRP3 mRNA]] (PMID 32470352)
- celastrol inhibits the reaction [Bleomycin results in decreased activity of NQO1 protein] (PMID 26768587)
- celastrol inhibits the reaction [Doxorubicin results in decreased expression of NQO1 mRNA] (PMID 30588110)
- celastrol inhibits the reaction [Doxorubicin results in decreased expression of NQO1 protein] (PMID 30588110)
- celastrol inhibits the reaction [lipopolysaccharide, Escherichia coli O111 B4 results in decreased expression of NQO1 mRNA] (PMID 36827925)
- celastrol inhibits the reaction [lipopolysaccharide, Escherichia coli O111 B4 results in increased phosphorylation of PIK3R1 protein] (PMID 36827925)
- celastrol inhibits the reaction [Cadmium Chloride results in decreased expression of PTEN protein] (PMID 24111524)
- PTEN protein promotes the reaction [celastrol inhibits the reaction [Cadmium Chloride results in increased phosphorylation of RPS6KB1 protein]] (PMID 24111524)
- celastrol inhibits the reaction [Doxorubicin results in increased expression of and results in increased phosphorylation of and results in increased activity of RELA protein] (PMID 30588110)
- celastrol inhibits the reaction [lipopolysaccharide, Escherichia coli O111 B4 results in increased phosphorylation of RELA protein] (PMID 36827925)
- celastrol inhibits the reaction [Cadmium Chloride results in increased phosphorylation of RPS6KB1 protein] (PMID 24111524)
- celastrol inhibits the reaction [Bleomycin results in decreased activity of SOD2 protein] (PMID 26768587)
- N-(1,2,3,5,6,7-hexahydro-S-indacen-4-ylcarbamoyl)-4-(2-hydroxy-2-propanyl)-2-furansulfonamide promotes the reaction [celastrol results in decreased expression of SQSTM1 protein] (PMID 32470352)
- celastrol inhibits the reaction [Doxorubicin results in increased expression of TGFB1 mRNA] (PMID 30588110)
- celastrol inhibits the reaction [Doxorubicin results in increased expression of TGFB1 protein] (PMID 30588110)
- celastrol inhibits the reaction [Doxorubicin results in decreased expression of TIMP1 mRNA] (PMID 30588110)
- celastrol inhibits the reaction [Doxorubicin results in decreased expression of TIMP1 protein] (PMID 30588110)
- celastrol inhibits the reaction [Bleomycin results in increased expression of TNF protein] (PMID 26768587)
- celastrol inhibits the reaction [Dextran Sulfate results in increased expression of TNF protein] (PMID 32470352)
- celastrol inhibits the reaction [Doxorubicin results in increased expression of TNF protein] (PMID 30588110)
- celastrol promotes the reaction [N-(1,2,3,5,6,7-hexahydro-S-indacen-4-ylcarbamoyl)-4-(2-hydroxy-2-propanyl)-2-furansulfonamide inhibits the reaction [Dextran Sulfate results in increased expression of TNF protein]] (PMID 32470352)
- celastrol inhibits the reaction [Doxorubicin results in increased secretion of TNNI3 protein] (PMID 30588110)
- celastrol inhibits the reaction [Doxorubicin results in increased secretion of TNNT2 protein] (PMID 30588110)

Effects on cell and tissue processes:
- [N-(1,2,3,5,6,7-hexahydro-S-indacen-4-ylcarbamoyl)-4-(2-hydroxy-2-propanyl)-2-furansulfonamide co-treated with celastrol] inhibits the reaction [[Dextran Sulfate results in increased negative regulation of protein serine/threonine kinase activity] which results in decreased AMP-activated protein kinase activity], in Colon (PMID 32470352)
- celastrol inhibits the reaction [Cadmium Chloride results in increased apoptotic DNA fragmentation], in PC12 Cells (PMID 24111524)
- celastrol inhibits the reaction [Cadmium Chloride results in decreased cell population proliferation], in PC12 Cells (PMID 24111524)
- celastrol promotes the reaction [PTEN protein inhibits the reaction [Cadmium Chloride results in decreased cell population proliferation]], in PC12 Cells (PMID 24111524)
- JUN mutant form promotes the reaction [celastrol inhibits the reaction [Cadmium Chloride results in decreased cell population proliferation]], in PC12 Cells (PMID 24111524)
- pyrazolanthrone promotes the reaction [celastrol inhibits the reaction [Cadmium Chloride results in decreased cell population proliferation]], in PC12 Cells (PMID 24111524)
- celastrol inhibits the reaction [Bleomycin results in increased collagen biosynthetic process], in Lung (PMID 26768587)
- celastrol inhibits the reaction [[lipopolysaccharide, Escherichia coli O111 B4 results in increased detection of oxidative stress] which results in decreased abundance of Glutathione], in Hepatocytes (PMID 36827925)
- celastrol inhibits the reaction [[lipopolysaccharide, Escherichia coli O111 B4 results in increased detection of oxidative stress] which results in increased abundance of Malondialdehyde], in Hepatocytes (PMID 36827925)
- celastrol inhibits the reaction [Doxorubicin results in increased DNA modification], in Heart (PMID 30588110)
- celastrol inhibits the reaction [[Doxorubicin results in increased DNA modification] which results in increased abundance of 8-Hydroxy-2'-Deoxyguanosine], in Heart (PMID 30588110)
- celastrol inhibits the reaction [Bleomycin results in decreased glutathione biosynthetic process], in Lung (PMID 26768587)
- celastrol inhibits the reaction [Doxorubicin results in increased glutathione metabolic process], in Heart (PMID 30588110)
- celastrol inhibits the reaction [[Doxorubicin results in increased glutathione metabolic process] which results in decreased abundance of Glutathione], in Heart (PMID 30588110)
- [N-(1,2,3,5,6,7-hexahydro-S-indacen-4-ylcarbamoyl)-4-(2-hydroxy-2-propanyl)-2-furansulfonamide co-treated with celastrol] inhibits the reaction [Dextran Sulfate results in increased glutathione metabolic process], in Colon (PMID 32470352)
- [N-(1,2,3,5,6,7-hexahydro-S-indacen-4-ylcarbamoyl)-4-(2-hydroxy-2-propanyl)-2-furansulfonamide co-treated with celastrol] inhibits the reaction [[Dextran Sulfate results in increased glutathione metabolic process] which results in decreased abundance of Glutathione], in Colon (PMID 32470352)
- celastrol inhibits the reaction [Bleomycin results in decreased glutathione peroxidase activity], in Lung (PMID 26768587)
- celastrol inhibits the reaction [Bleomycin results in decreased glutathione transferase activity], in Lung (PMID 26768587)
- celastrol inhibits the reaction [Bleomycin results in increased histamine biosynthetic process], in Lung (PMID 26768587)
- celastrol inhibits the reaction [Bleomycin results in decreased L-ascorbic acid biosynthetic process], in Lung (PMID 26768587)
- celastrol inhibits the reaction [Bleomycin results in increased lipid catabolic process], in Lung (PMID 26768587)
- celastrol inhibits the reaction [Dextran Sulfate results in increased lipid oxidation], in Colon (PMID 32470352)
- celastrol inhibits the reaction [[Dextran Sulfate results in increased lipid oxidation] which results in increased abundance of Malondialdehyde], in Colon (PMID 32470352)
- celastrol inhibits the reaction [Doxorubicin results in increased lipid oxidation], in Heart (PMID 30588110)
- celastrol inhibits the reaction [[Doxorubicin results in increased lipid oxidation] which results in increased abundance of 4-hydroxy-2-nonenal], in Heart (PMID 30588110)
- celastrol inhibits the reaction [[Doxorubicin results in increased lipid oxidation] which results in increased abundance of Malondialdehyde], in Heart (PMID 30588110)
- celastrol promotes the reaction [N-(1,2,3,5,6,7-hexahydro-S-indacen-4-ylcarbamoyl)-4-(2-hydroxy-2-propanyl)-2-furansulfonamide inhibits the reaction [Dextran Sulfate results in increased lipid oxidation]], in Colon (PMID 32470352)
- celastrol promotes the reaction [N-(1,2,3,5,6,7-hexahydro-S-indacen-4-ylcarbamoyl)-4-(2-hydroxy-2-propanyl)-2-furansulfonamide inhibits the reaction [[Dextran Sulfate results in increased lipid oxidation] which results in increased abundance of Malondialdehyde]], in Colon (PMID 32470352)
- [N-(1,2,3,5,6,7-hexahydro-S-indacen-4-ylcarbamoyl)-4-(2-hydroxy-2-propanyl)-2-furansulfonamide co-treated with celastrol] inhibits the reaction [Dextran Sulfate results in increased negative regulation of protein serine/threonine kinase activity], in Colon (PMID 32470352)
- celastrol inhibits the reaction [Dextran Sulfate results in increased negative regulation of superoxide dismutase activity], in Colon (PMID 32470352)
- celastrol inhibits the reaction [Doxorubicin results in increased negative regulation of superoxide dismutase activity], in Heart (PMID 30588110)
- celastrol inhibits the reaction [Doxorubicin results in increased positive regulation of collagen biosynthetic process], in Heart (PMID 30588110)
- celastrol inhibits the reaction [Doxorubicin results in increased positive regulation of ERK1 and ERK2 cascade], in Heart (PMID 30588110)
- celastrol inhibits the reaction [Doxorubicin results in increased positive regulation of heart rate], in Heart (PMID 30588110)
- celastrol inhibits the reaction [Doxorubicin results in increased positive regulation of JNK cascade], in Heart (PMID 30588110)
- celastrol inhibits the reaction [Doxorubicin results in increased positive regulation of nitric oxide biosynthetic process], in Heart (PMID 30588110)
- celastrol inhibits the reaction [[Doxorubicin results in increased positive regulation of nitric oxide biosynthetic process] which results in increased abundance of Nitrogen Oxides], in Heart (PMID 30588110)
- celastrol inhibits the reaction [Doxorubicin results in increased positive regulation of p38MAPK cascade], in Heart (PMID 30588110)
- celastrol inhibits the reaction [Doxorubicin results in increased protein oxidation], in Heart (PMID 30588110)
- celastrol inhibits the reaction [Bleomycin results in increased reactive oxygen species biosynthetic process], in Lung (PMID 26768587)
- celastrol inhibits the reaction [Doxorubicin results in decreased regulation of cardiac conduction], in Heart (PMID 30588110)
- celastrol inhibits the reaction [Bleomycin results in increased serotonin biosynthetic process], in Lung (PMID 26768587)
- celastrol inhibits the reaction [Bleomycin results in decreased superoxide dismutase activity], in Lung (PMID 26768587)
- celastrol inhibits the reaction [Bleomycin results in decreased vitamin E biosynthetic process], in Lung (PMID 26768587)
